ER quality control system
Protein Folding and Quality Control in the ER. Kazutaka Araki, et al. Cold Spring Harb Perspect Biol. 2011 Nov;3(11):a007526. PMC3220362, F1

Schematic model of the ER quality control system. Selected components are depicted in this model. (A) Cotranslational translation: The ER signal sequence of a newly synthesized polypeptide is bound by a signal-recognition particle (SRP). The SRP–ribosome complex is guided to the Sec complex by an ER membrane-localized SRP receptor. After release of the SRP and SRP receptor, the polypeptide begins translocation. Subsequently, the signal sequence is processed by the signal peptidase (SP) complex (). Transfer of oligosaccharides is catalyzed by the oligosaccharyl transferase (OST) complex, and the two outermost glucose residues are sequentially removed by glucosidases I and II. (B) Posttranslational membrane insertion: a tail-anchored (TA) protein is posttranslationally inserted into the ER membrane. The carboxy-terminal single trans-membrane domain of the TA protein is recognized by the Bat3 complex and transferred to the cytoplasmic chaperone TRC40 for targeting to the ER-membrane localized Get1/2 receptor. (C) CNX/CRT cycle: a monoglucosylated N-glycan of the polypeptide recruits the ER lectin chaperones, calnexin (CNX) and/or calreticulin (CRT), which promote proper folding by preventing aggregation and premature export from the ER. ERp57, a CNX/CRT-bound oxidoreductase, catalyzes disulfide formation. Trimming of the innermost glucose residue by glucosidase II then releases the polypeptide from CNX/CRT. UDP-glucose/glycoprotein glucosyl transferase (UGGT) monitors the folding state of released glycoprotein and, if the correct conformation has not been achieved, UGGT reglucosylates it to be reengaged by CNX/CRT. (D) ER exit: The natively folded protein is released from the CNX/CRT cycle and transported to its destination. In the early secretory pathway, lectins (ERGIC53, VIP36, and VIPL) support the sorting or trafficking of glycosylated proteins from the ER to the Golgi (; ). “[ ]” indicates that there are several possibilities for N-glycan formation. (E) Degradation pathways: Terminally misfolded proteins are degraded primarily through ER-associated degradation (ERAD) or autophagic degradation. Before degradation, N-glycans on ERAD substrates are extensively trimmed for efficient degradation, possibly in a specific compartment within the ER known as the ER quality control (ERQC) compartment, where ERAD machineries such as ER mannosidase I and EDEM family proteins are enriched. Subsequently, ERAD substrates are retrotranslocated into the cytosol, possibly through an E3 ligase complex, and finally degraded by the ubiquitin proteasome pathway. A recent report suggests that misfolded TA proteins are also degraded by the ERAD pathway (). Autophagy also degrades some ERAD substrates, but its recognition mechanism is not well understood.
